Organism: Pseudomonas aeruginosa PAO1
Location: Cytoplasmic
Specific function: catalytic activity, coenzyme binding

Gene Ontology
Function: catalytic activity; coenzyme binding

Protein: probable oxidoreductase (PA4361)